RHEA:12188: oxoglutarate dehydrogenase (succinyl-transferring)

Enzyme classification: EC 1.2.4.2, oxoglutarate dehydrogenase (succinyl-transferring)
Equation: N(6)-[(R)-lipoyl]-L-lysyl-[protein] + 2-oxoglutarate + H(+) = N(6)-[(R)-S(8)-succinyldihydrolipoyl]-L-lysyl-[protein] + CO2
Left side:
- N(6)-[(R)-lipoyl]-L-lysyl-[protein]: GENERIC:10474; reactive part N(6)-[(R)-lipoyl]-L-lysine residue (CHEBI:83099)
- 2-oxoglutarate [2-oxoglutarate(2−)]: CHEBI:16810; formula C5H4O5, charge -2; SMILES O=C([O-])CCC(=O)C(=O)[O-]
- H(+) [hydron]: CHEBI:15378; formula H, charge 1; SMILES [H+]
Right side:
- N(6)-[(R)-S(8)-succinyldihydrolipoyl]-L-lysyl-[protein]: GENERIC:20092; reactive part N(6)-[(R)-S(8)-succinyldihydrolipoyl]-L-lysine residue (CHEBI:83120)
- CO2 [carbon dioxide]: CHEBI:16526; formula CO2, charge 0; SMILES O=C=O
Reaction SMILES (left to right): *N[C@@H](CCCCNC(=O)CCCC[C@@H]1CCSS1)C(*)=O.O=C([O-])CCC(=O)C(=O)[O-].[H+]>>*N[C@@H](CCCCNC(=O)CCCC[C@@H](S)CCSC(=O)CCC(=O)[O-])C(*)=O.O=C=O
Status: approved, chemically balanced.
Gene Ontology function: GO:0004591 oxoglutarate dehydrogenase (succinyl-transferring) activity
Cross-references: EcoCyc 2OXOGLUTDECARB-RXN; MetaCyc 2OXOGLUTDECARB-RXN; KEGG R01940
Comment: RHEA:12188 part of RHEA:27786

Enzymes curated in Swiss-Prot (105 proteins, 101 organisms):
- Corynebacterium glutamicum (strain ATCC 13032 / DSM 20300 / JCM 1318 / BCRC 11384 / CCUG 27702 / LMG 3730 / NBRC 12168 / NCIMB 10025 / NRRL B-2784 / 534): odhA, 2-oxoglutarate dehydrogenase E1/E2 component (Q8NRC3; experimental; PMID:20675489, PMID:9004499)
- Escherichia coli (strain K12): sucA, 2-oxoglutarate dehydrogenase E1 component (P0AFG3; physiological direction left-to-right; experimental; PMID:17367808)
- Homo sapiens (Human): OGDH, 2-oxoglutarate dehydrogenase complex component E1 (Q02218; physiological direction left-to-right; experimental; PMID:24495017, PMID:25210035, PMID:28435050, PMID:29211711, PMID:35272141); OGDHL, 2-oxoglutarate dehydrogenase-like, mitochondrial (Q9ULD0; physiological direction left-to-right; by similarity)
- Mycobacterium tuberculosis (strain ATCC 25618 / H37Rv): kgd, Multifunctional 2-oxoglutarate metabolism enzyme (P9WIS5; experimental; PMID:21867916)
- Mycolicibacterium smegmatis (strain ATCC 700084 / mc(2)155) (Mycobacterium smegmatis): kgd, Multifunctional 2-oxoglutarate metabolism enzyme (A0R2B1; experimental; PMID:21867916)
- Solanum tuberosum (Potato): 2-oxoglutarate dehydrogenase, mitochondrial (P81895; experimental; PMID:10510296)
- Azotobacter vinelandii: sucA, 2-oxoglutarate dehydrogenase E1 component (P20707; by similarity)
- Bacillus anthracis: odhA, 2-oxoglutarate dehydrogenase E1 component (Q81TK1; by sequence model)
- Bacillus anthracis (strain A0248): odhA, 2-oxoglutarate dehydrogenase E1 component (C3P487; by sequence model)
- Bacillus anthracis (strain CDC 684 / NRRL 3495): odhA, 2-oxoglutarate dehydrogenase E1 component (C3LAU3; by sequence model)
- Bacillus cereus (strain 03BB102): odhA, 2-oxoglutarate dehydrogenase E1 component (C1ELG5; by sequence model)
- Bacillus cereus (strain AH187): odhA, 2-oxoglutarate dehydrogenase E1 component (B7I0H2; by sequence model)
- Bacillus cereus (strain AH820): odhA, 2-oxoglutarate dehydrogenase E1 component (B7JEU9; by sequence model)
- Bacillus cereus (strain ATCC 10987 / NRS 248): odhA, 2-oxoglutarate dehydrogenase E1 component (Q73BN8; by sequence model)
- Bacillus cereus (strain ATCC 14579 / DSM 31 / CCUG 7414 / JCM 2152 / NBRC 15305 / NCIMB 9373 / NCTC 2599 / NRRL B-3711): odhA, 2-oxoglutarate dehydrogenase E1 component (Q81GF2; by sequence model)
- Bacillus cereus (strain B4264): odhA, 2-oxoglutarate dehydrogenase E1 component (B7HH19; by sequence model)
- Bacillus cereus (strain G9842): odhA, 2-oxoglutarate dehydrogenase E1 component (B7IM94; by sequence model)
- Bacillus cereus (strain Q1): odhA, 2-oxoglutarate dehydrogenase E1 component (B9IU58; by sequence model)
- Bacillus cereus (strain ZK / E33L): odhA, 2-oxoglutarate dehydrogenase E1 component (Q63EB1; by sequence model)
- Bacillus cytotoxicus (strain DSM 22905 / CIP 110041 / 391-98 / NVH 391-98): odhA, 2-oxoglutarate dehydrogenase E1 component (A7GMD4; by sequence model)
- Bacillus licheniformis (strain ATCC 14580 / DSM 13 / JCM 2505 / CCUG 7422 / NBRC 12200 / NCIMB 9375 / NCTC 10341 / NRRL NRS-1264 / Gibson 46): odhA, 2-oxoglutarate dehydrogenase E1 component (Q65IH4; by sequence model)
- Bacillus mycoides (strain KBAB4) (Bacillus weihenstephanensis): odhA, 2-oxoglutarate dehydrogenase E1 component (A9VJX9; by sequence model)
- Bacillus pumilus (strain SAFR-032): odhA, 2-oxoglutarate dehydrogenase E1 component (A8FE66; by sequence model)
- Bacillus subtilis (strain 168): odhA, 2-oxoglutarate dehydrogenase E1 component (P23129; by similarity)
- Bacillus thuringiensis subsp. konkukian (strain 97-27): odhA, 2-oxoglutarate dehydrogenase E1 component (Q6HLS8; by sequence model)
- Bacillus velezensis (strain DSM 23117 / BGSC 10A6 / LMG 26770 / FZB42) (Bacillus amyloliquefaciens subsp. plantarum): odhA, 2-oxoglutarate dehydrogenase E1 component (A7Z5J9; by sequence model)
- Bos taurus (Bovine): OGDH, 2-oxoglutarate dehydrogenase complex component E1 (Q148N0; physiological direction left-to-right; by similarity)
- Brucella abortus (strain 2308): sucA, 2-oxoglutarate dehydrogenase E1 component (Q2YLS2; by sequence model)
- Brucella abortus (strain S19): sucA, 2-oxoglutarate dehydrogenase E1 component (B2S877; by sequence model)
- Brucella abortus biovar 1 (strain 9-941): sucA, 2-oxoglutarate dehydrogenase E1 component (Q57AX5; by sequence model)
- Brucella anthropi (strain ATCC 49188 / DSM 6882 / CCUG 24695 / JCM 21032 / LMG 3331 / NBRC 15819 / NCTC 12168 / Alc 37) (Ochrobactrum anthropi): sucA, 2-oxoglutarate dehydrogenase E1 component (A6WXF0; by sequence model)
- Brucella canis (strain ATCC 23365 / NCTC 10854 / RM-666): sucA, 2-oxoglutarate dehydrogenase E1 component (A9M8Q9; by sequence model)
- Brucella melitensis biotype 1 (strain ATCC 23456 / CCUG 17765 / NCTC 10094 / 16M): sucA, 2-oxoglutarate dehydrogenase E1 component (Q8YJE4; by sequence model)
- Brucella melitensis biotype 2 (strain ATCC 23457): sucA, 2-oxoglutarate dehydrogenase E1 component (C0RFG8; by sequence model)
- Brucella ovis (strain ATCC 25840 / 63/290 / NCTC 10512): sucA, 2-oxoglutarate dehydrogenase E1 component (A5VSQ0; by sequence model)
- Brucella suis (strain ATCC 23445 / NCTC 10510): sucA, 2-oxoglutarate dehydrogenase E1 component (B0CIS7; by sequence model)
- Brucella suis biovar 1 (strain 1330): sucA, 2-oxoglutarate dehydrogenase E1 component (Q8FYF7; by sequence model)
- Buchnera aphidicola subsp. Acyrthosiphon pisum (strain APS) (Acyrthosiphon pisum symbiotic bacterium): sucA, 2-oxoglutarate dehydrogenase E1 component (P57388; by similarity)
- Buchnera aphidicola subsp. Baizongia pistaciae (strain Bp): sucA, Oxoglutarate dehydrogenase (Q89AJ7; by similarity)
- Buchnera aphidicola subsp. Schizaphis graminum (strain Sg): sucA, 2-oxoglutarate dehydrogenase E1 component (Q8K9N3; by similarity)
- Caenorhabditis briggsae: ogdh-1, 2-oxoglutarate dehydrogenase, mitochondrial (Q623T0; by similarity)
- Caenorhabditis elegans: ogdh-1, 2-oxoglutarate dehydrogenase, mitochondrial (O61199; by similarity)
- Coxiella burnetii (strain RSA 493 / Nine Mile phase I): sucA, 2-oxoglutarate dehydrogenase E1 component (P51056; by similarity)
- Cupriavidus necator (strain ATCC 17699 / DSM 428 / KCTC 22496 / NCIMB 10442 / H16 / Stanier 337) (Ralstonia eutropha): odhA, 2-oxoglutarate dehydrogenase E1 component (Q59106; by similarity)
- Dictyostelium discoideum (Social amoeba): ogdh, 2-oxoglutarate dehydrogenase, mitochondrial (Q54JE4; by similarity)
- Escherichia coli O157:H7: sucA, 2-oxoglutarate dehydrogenase E1 component (P0AFG5; by similarity)
- Escherichia coli O6:H1 (strain CFT073 / ATCC 700928 / UPEC): sucA, 2-oxoglutarate dehydrogenase E1 component (P0AFG4; by similarity)
- Exiguobacterium sp. (strain ATCC BAA-1283 / AT1b): odhA, 2-oxoglutarate dehydrogenase E1 component (C4L3W2; by sequence model)
- Geobacillus kaustophilus (strain HTA426): odhA, 2-oxoglutarate dehydrogenase E1 component (Q5L172; by sequence model)
- Geobacillus sp. (strain WCH70): odhA, 2-oxoglutarate dehydrogenase E1 component (C5D802; by sequence model)
- Haemophilus influenzae (strain ATCC 51907 / DSM 11121 / KW20 / Rd): sucA, 2-oxoglutarate dehydrogenase E1 component (P45303; by similarity)
- Halalkalibacterium halodurans (strain ATCC BAA-125 / DSM 18197 / FERM 7344 / JCM 9153 / C-125) (Bacillus halodurans): odhA, 2-oxoglutarate dehydrogenase E1 component (Q9KAT1; by sequence model)
- Leptospira interrogans serogroup Icterohaemorrhagiae serovar Lai (strain 56601): sucA, 2-oxoglutarate dehydrogenase E1 component (Q8F6S7; by sequence model)
- Leptospira interrogans serogroup Icterohaemorrhagiae serovar copenhageni (strain Fiocruz L1-130): sucA, 2-oxoglutarate dehydrogenase E1 component (Q72PJ7; by sequence model)
- Macaca fascicularis (Crab-eating macaque) (Cynomolgus monkey): OGDH, 2-oxoglutarate dehydrogenase complex component E1 (Q60HE2; physiological direction left-to-right; by similarity)
- Mesocricetus auratus (Golden hamster): OGDH, 2-oxoglutarate dehydrogenase, mitochondrial (P86231; physiological direction left-to-right; by similarity)
- Mus musculus (Mouse): Ogdh, 2-oxoglutarate dehydrogenase complex component E1 (Q60597; physiological direction left-to-right; by similarity)
- Mycobacterium bovis (strain ATCC BAA-935 / AF2122/97): kgd, Multifunctional 2-oxoglutarate metabolism enzyme (Q7U0A6)
- Mycobacterium bovis (strain BCG / Pasteur 1173P2): kgd, Multifunctional 2-oxoglutarate metabolism enzyme (A1KI36)
- Mycobacterium leprae (strain TN): kgd, Multifunctional 2-oxoglutarate metabolism enzyme (Q9CC97)
- Mycobacterium sp. (strain JLS): kgd, Multifunctional 2-oxoglutarate metabolism enzyme (A3Q3N5)
- Mycobacterium sp. (strain KMS): kgd, Multifunctional 2-oxoglutarate metabolism enzyme (A1UK81)
- Mycobacterium sp. (strain MCS): kgd, Multifunctional 2-oxoglutarate metabolism enzyme (Q1B4V6)
- Mycobacterium tuberculosis (strain ATCC 25177 / H37Ra): kgd, Multifunctional 2-oxoglutarate metabolism enzyme (A5U1U6)
- Mycobacterium tuberculosis (strain CDC 1551 / Oshkosh): kgd, Multifunctional 2-oxoglutarate metabolism enzyme (P9WIS4)
- Mycobacterium ulcerans (strain Agy99): kgd, Multifunctional 2-oxoglutarate metabolism enzyme (A0PVU7)
- Mycolicibacterium paratuberculosis (strain ATCC BAA-968 / K-10) (Mycobacterium paratuberculosis): kgd, Multifunctional 2-oxoglutarate metabolism enzyme (Q73WX4)
- Mycolicibacterium vanbaalenii (strain DSM 7251 / JCM 13017 / BCRC 16820 / KCTC 9966 / NRRL B-24157 / PYR-1) (Mycobacterium vanbaalenii): kgd, Multifunctional 2-oxoglutarate metabolism enzyme (A1TDK2)
- Oceanobacillus iheyensis (strain DSM 14371 / CIP 107618 / JCM 11309 / KCTC 3954 / HTE831): odhA, 2-oxoglutarate dehydrogenase E1 component (Q8CUL8; by sequence model)
- Pongo abelii (Sumatran orangutan) (Pongo pygmaeus abelii): OGDHL, 2-oxoglutarate dehydrogenase-like, mitochondrial (Q5R9L8; physiological direction left-to-right; by similarity); OGDH, 2-oxoglutarate dehydrogenase complex component E1 (Q5RCB8; physiological direction left-to-right; by similarity)
- Rattus norvegicus (Rat): Ogdhl, 2-oxoglutarate dehydrogenase-like, mitochondrial (D3ZQD3; physiological direction left-to-right; curator inference; PMID:18783430); Ogdh, 2-oxoglutarate dehydrogenase complex component E1 (Q5XI78; physiological direction left-to-right; curator inference; PMID:18783430)
- Rickettsia bellii (strain RML369-C): sucA, 2-oxoglutarate dehydrogenase E1 component (Q1RHI4; by similarity)
- Rickettsia conorii (strain ATCC VR-613 / Malish 7): sucA, 2-oxoglutarate dehydrogenase E1 component (Q92J42; by similarity)
- Rickettsia felis (strain ATCC VR-1525 / URRWXCal2) (Rickettsia azadi): sucA, 2-oxoglutarate dehydrogenase E1 component (Q4UKI8; by similarity)
- Rickettsia prowazekii (strain Madrid E): sucA, 2-oxoglutarate dehydrogenase E1 component (Q9ZDY3; by similarity)
- Rickettsia typhi (strain ATCC VR-144 / Wilmington): sucA, 2-oxoglutarate dehydrogenase E1 component (Q68XI7; by similarity)
- Saccharomyces cerevisiae (strain ATCC 204508 / S288c) (Baker's yeast): KGD1, 2-oxoglutarate dehydrogenase, mitochondrial (P20967)
- Schizosaccharomyces pombe (strain 972 / ATCC 24843) (Fission yeast): kgd1, 2-oxoglutarate dehydrogenase, mitochondrial (O74378)
- Shouchella clausii (strain KSM-K16) (Alkalihalobacillus clausii): odhA, 2-oxoglutarate dehydrogenase E1 component (Q5WG56; by sequence model)
- Staphylococcus aureus: odhA, 2-oxoglutarate dehydrogenase E1 component (P0C601; by sequence model)
- Staphylococcus aureus (strain COL): odhA, 2-oxoglutarate dehydrogenase E1 component (Q5HG06; by sequence model)
- Staphylococcus aureus (strain JH1): odhA, 2-oxoglutarate dehydrogenase E1 component (A6U1N4; by sequence model)
- Staphylococcus aureus (strain JH9): odhA, 2-oxoglutarate dehydrogenase E1 component (A5ISU5; by sequence model)
- Staphylococcus aureus (strain MRSA252): odhA, 2-oxoglutarate dehydrogenase E1 component (Q6GGZ5; by sequence model)
- Staphylococcus aureus (strain MSSA476): odhA, 2-oxoglutarate dehydrogenase E1 component (Q6G9E8; by sequence model)
- Staphylococcus aureus (strain MW2): odhA, 2-oxoglutarate dehydrogenase E1 component (Q8NWR6; by sequence model)
- Staphylococcus aureus (strain Mu3 / ATCC 700698): odhA, 2-oxoglutarate dehydrogenase E1 component (A7X295; by sequence model)
- Staphylococcus aureus (strain Mu50 / ATCC 700699): odhA, 2-oxoglutarate dehydrogenase E1 component (Q931R8; by sequence model)
- Staphylococcus aureus (strain N315): odhA, 2-oxoglutarate dehydrogenase E1 component (Q99U74; by sequence model)
- Staphylococcus aureus (strain NCTC 8325 / PS 47): odhA, 2-oxoglutarate dehydrogenase E1 component (Q2FYM1; by sequence model)
- Staphylococcus aureus (strain Newman): odhA, 2-oxoglutarate dehydrogenase E1 component (A6QGW6; by sequence model)
- Staphylococcus aureus (strain USA300 / TCH1516): odhA, 2-oxoglutarate dehydrogenase E1 component (A8Z3Z0; by sequence model)
- Staphylococcus aureus (strain USA300): odhA, 2-oxoglutarate dehydrogenase E1 component (Q2FH25; by sequence model)
- Staphylococcus aureus (strain bovine RF122 / ET3-1): odhA, 2-oxoglutarate dehydrogenase E1 component (Q2YY05; by sequence model)
- Staphylococcus epidermidis (strain ATCC 12228 / FDA PCI 1200): odhA, 2-oxoglutarate dehydrogenase E1 component (Q8CP83; by sequence model)
- Staphylococcus epidermidis (strain ATCC 35984 / DSM 28319 / BCRC 17069 / CCUG 31568 / BM 3577 / RP62A): odhA, 2-oxoglutarate dehydrogenase E1 component (Q5HPC6; by sequence model)
- Staphylococcus haemolyticus (strain JCSC1435): odhA, 2-oxoglutarate dehydrogenase E1 component (Q4L6C4; by sequence model)
- Staphylococcus saprophyticus subsp. saprophyticus (strain ATCC 15305 / DSM 20229 / NCIMB 8711 / NCTC 7292 / S-41): odhA, 2-oxoglutarate dehydrogenase E1 component (Q49XM5; by sequence model)
- Sus scrofa (Pig): OGDH, 2-oxoglutarate dehydrogenase complex component E1 (K9IVI1; physiological direction left-to-right; by similarity)
- Verticillium dahliae (strain VdLs.17 / ATCC MYA-4575 / FGSC 10137) (Verticillium wilt): VDAG_10018, 2-oxoglutarate dehydrogenase, mitochondrial (G2XIN6)
- Xenopus laevis (African clawed frog): ogdhl, 2-oxoglutarate dehydrogenase-like, mitochondrial (Q68EW0; physiological direction left-to-right; by similarity); ogdh, 2-oxoglutarate dehydrogenase complex component E1 (Q6P6Z8; physiological direction left-to-right; by similarity)

Literature: PMID:12981117, PMID:13158180, PMID:14422131
